EC 2.3.1.131: glucarate O-hydroxycinnamoyltransferase (BRENDA)
Synonyms: hydroxycinnamoyltransferase, glucarate
MetaCyc pathways: hydroxycinnamate sugar acid ester biosynthesis

Protein:
- rye, var. Kustro; Secale cereale [Strack 1987]

Substrates and products:
- no substrates are 1-hydroxycinnamoyl glucose esters, gluconolactone, galactonate, glucuronate, ascorbate, malate, m-tartrate; Secale cereale [Strack 1987]
- caffeoyl-CoA + glucarate -> CoA + caffeoylglucarate (condensation at 8% the rate of the reaction with sinapoyl-CoA); Secale cereale [Strack 1987]
- feruloyl-CoA + glucarate -> CoA + feruloylglucarate (condensation at 54% the rate of the reaction with sinapoyl-CoA); Secale cereale [Strack 1987]
- p-coumaroyl-CoA + glucarate -> CoA + p-coumaroylglucarate (condensation at 85% the rate of the reaction with sinapoyl-CoA); Secale cereale [Strack 1987]
- sinapoyl-CoA + glucarate -> CoA + O-sinapoylglucarate (best substrate); Secale cereale [Strack 1987]

Activators (+):
- EDTA (activation); Secale cereale [Strack 1987]

KM:
- 0.018 mM for sinapoyl-CoA; Secale cereale [Strack 1987]
- 8 mM for glucarate; Secale cereale [Strack 1987]

Specific activity:
- 0.01 µmol/min/mg (feruloyl-CoA as donor); Secale cereale [Strack 1987]

Source tissue:
- leaf (primary); Secale cereale [Strack 1987]

pH optimum:
- 7.3 (100 mM potassium phosphate buffer); Secale cereale [Strack 1987]

pH range:
- 6.2-8 (about 80% of maximal activity at pH 6.2 and 8.0); Secale cereale [Strack 1987]

Temperature optimum:
- 30 °C (assay at); Secale cereale [Strack 1987]

Thermal stability:
- 80 °C (denaturation after 5 min); Secale cereale [Strack 1987]

Storage:
- -20°C, at least 6 months; Secale cereale [Strack 1987]

Purification:
- partial; Secale cereale [Strack 1987]

References:
[Strack 1987] Strack, D.; Keller, H.; Weissenböck, G. Enzymatic synthesis of hydroxycinnamic acid esters of sugar acids and hydroaromatic acids by protein preparations from rye (Secale cereale) primary leaves (1987), J. Plant Physiol., 131, 61-73.